# HE_BR-EARLY3H_UP

Organism: Arabidopsis thaliana
Source: PlantGSEA

Up regulated by BR early (within 3 hours) (Table S 1 PubmedID:15681342)

Genes (221):
AGP13 AGP18 AGP26 AGP4 AGP7 AHP4 AIF1 ANTR2 AOP1 AT1G04430 AT1G04680 AT1G14780 AT1G23030 AT1G27210 AT1G29430 AT1G29460 AT1G29500 AT1G29660 AT1G29670 AT1G30690 AT1G32920 AT1G35180 AT1G58420 AT1G61667 AT1G61890
AT1G65295 AT1G66180 AT1G68410 AT1G69840 AT1G71710 AT1G72510 AT1G75900 AT1G77640 AT1G78280 AT1G78860 AT2G04570 AT2G14900 AT2G18010 AT2G19440 AT2G19880 AT2G21220 AT2G31730 AT2G34300 AT2G34510 AT2G34930 AT2G35290 AT2G35880 AT2G36220 AT2G38610 AT2G41640
AT2G41820 AT2G44500 AT2G47440 AT3G04210 AT3G04640 AT3G05320 AT3G05900 AT3G06070 AT3G06770 AT3G10720 AT3G16850 AT3G19970 AT3G25600 AT3G49220 AT3G50340 AT3G50560 AT3G50570 AT3G53400 AT3G55430 AT3G57450 AT3G59350 AT4G09890 AT4G16563 AT4G17670 AT4G18970
AT4G19420 AT4G25260 AT4G27280 AT4G27720 AT4G28780 AT4G29780 AT4G31000 AT4G37240 AT4G38840 AT4G38860 AT4G39840 AT5G03120 AT5G05180 AT5G16590 AT5G20790 AT5G24570 AT5G39580 AT5G39670 AT5G41400 AT5G44050 AT5G44680 AT5G45670 AT5G45950 AT5G50915 AT5G64780
AT5G65470 ATPMEPCRB BME3 BSK6 CDI CER2 CER3 CESA5 CML23 CMPG1 COR413-PM2 CRK39 CSLA03 CSLC04 CYCP4;1 CYP86A2 DFL2 DIC2 ENODL8 ERD14 ERDL6 ESE3 EXLA1 EXLA2 EXO
EXPA8 FAH1 FLA16 FLA2 FLA9 GAE1 GAE4 GALS1 GALS2 GALS3 GATL10 GDPD2 GFAT GH3.4 GPAT3 GT18 GTR1 HHP1 IAA19 ILL6 JAZ10 KCS1 KCS20 KCS3 KCS9
LAC8 LACS2 LNG2 LRX3 LTPG2 MAKR6 MAPKKK14 MIOX2 MSS3 MUB4 NAC036 NANA NDL3 NLM1 NUDT17 OPR2 PA2 PAO4 PARVUS PATL1 PGIP2 PHI-1 PMT5 PS2 PSK3
PTI1-4 PUP18 RABA1c RALFL33 RDUF1 RGF9 RGL1 RIPK SAUR15 SAUR23 SAUR63 SAUR9 SBP3 SETH3 SHY2 sks17 sks4 SLAH3 SMT3 SQD2 SRG3 STP1 TBL26 TBL34 TBL38
TBL45 TCH2 TCH4 THE1 TRM13 TSD2 TTL3 TTL4 UPB1 WAG2 WRKY18 WRR4 XBAT34 XT1 XTH16 XTH17 XTH18 XTH19 XTH33 XTH8 XTR6

Collection: Literature
